Reactions of EC class 3.4.16 outside named pathways (BKMS-react)

1. Nalpha,Nepsilon-diacetyl-Lys-D-Ala-D-Ala + H2O = Nalpha,Nepsilon-diacetyl-Lys-D-Ala + D-Ala
   enzyme: serine-type D-Ala-D-Ala carboxypeptidase (EC 3.4.16.4)
   note: natural substrates
   ids: MetaCyc RXN-19249; SABIO-RK 10339,9639; BRENDA BS365000
2. UDP-N-acetylmuramoyl-L-alanyl-D-glutamyl-mesodiaminopimelyl-D-alanyl-D-alanine + H2O = UDP-N-acetylmuramoyl-L-alanyl-D-glutamyl-mesodiaminopimelyl-D-alanine + D-alanine
   enzyme: serine-type D-Ala-D-Ala carboxypeptidase (EC 3.4.16.4)
   note: natural substrates
   ids: KEGG R08850; MetaCyc 3.4.17.8-RXN; BRENDA BS36671
3. N-acetylmuramoyl-L-alanyl-gamma-D-glutamyl-L-lysyl-D-alanyl-D-alanine + H2O = N-acetylmuramoyl-L-alanyl-gamma-D-glutamyl-L-lysyl-D-alanine + D-alanine
   enzyme: serine-type D-Ala-D-Ala carboxypeptidase (EC 3.4.16.4)
   note: natural substrates
   ids: MetaCyc RXN-19256; BRENDA BS405950
4. lysosomal Pro-Xaa carboxypeptidase substrate + H2O = peptide with a C-terminal L-proline + proteinogenic amino acid
   enzyme: lysosomal Pro-Xaa carboxypeptidase (EC 3.4.16.2)
   note: natural substrates, generic, protein
   ids: MetaCyc 3.4.16.2-RXN
5. lipid II + H2O = Und-PP-[beta-D-GlcNAc-(1rarr4)]-N-acetylmuramyl-(tetrapeptide) + D-alanine
   enzyme: serine-type D-Ala-D-Ala carboxypeptidase (EC 3.4.16.4)
   note: natural substrates, generic
   ids: MetaCyc 3.4.16.4-RXN
6. carboxypeptidase C substrate + H2O = peptide + proteinogenic amino acid
   enzyme: carboxypeptidase C (EC 3.4.16.5)
   note: natural substrates, generic, protein
   ids: MetaCyc 3.4.16.5-RXN
7. [peptide]-with a C-terminal L-arginine + H2O = peptide + L-arginine
   enzyme: carboxypeptidase D (EC 3.4.16.6)
   note: natural substrates, generic, protein
   ids: MetaCyc 3.4.17.12-RXN
8. L-alanyl-gamma-D-glutamyl-L-lysyl-D-alanyl-D-alanine + H2O = L-alanyl-gamma-D-glutamyl-L-lysyl-D-alanine + D-alanine
   enzyme: serine-type D-Ala-D-Ala carboxypeptidase (EC 3.4.16.4)
   note: natural substrates
   ids: MetaCyc RXN-19253
9. [peptide] with a C-terminal L-lysine + H2O = peptide + L-lysine
   enzyme: carboxypeptidase D (EC 3.4.16.6)
   note: natural substrates, generic, protein
   ids: MetaCyc RXN-19940
10. Und-PP-[beta-D-GlcNAc-(1->4)]-MurNAc-L-Ala-gamma-D-iGln-L-Lys-D-Ala-D-Ala + H2O = Und-PP-beta-D-GlcNAc-(1rarr4)-MurNAc-L-Ala-gamma-D-iGln-L-Lys-D-Ala + D-alanine
   enzyme: serine-type D-Ala-D-Ala carboxypeptidase (EC 3.4.16.4)
   note: natural substrates
   ids: MetaCyc RXN-22582
11. Und-PP-[beta-D-GlcNAc-(1rarr4)]-MurNAc-L-Ala-gamma-D-iGln-(6-N-beta-D-Asn)-L-Lys-D-Ala-D-Ala + H2O = Und-PP-[beta-D-GlcNAc-(1rarr4)]-MurNAc-L-Ala-gamma-D-iGln-(6-N-beta-D-Asn)-L-Lys-D-Ala + D-alanine
   enzyme: serine-type D-Ala-D-Ala carboxypeptidase (EC 3.4.16.4)
   note: natural substrates
   ids: MetaCyc RXN-22589
12. UDP-MurNAc-L-Ala-D-Glu-L-Lys-D-Ala-D-Ala + H2O = UDP-MurNAc-L-Ala-D-Glu-L-Lys-D-Ala + D-Ala
   enzyme: serine-type D-Ala-D-Ala carboxypeptidase (EC 3.4.16.4)
   note: natural substrates
   ids: BRENDA BS365005
13. more = more
   enzyme: serine-type D-Ala-D-Ala carboxypeptidase (EC 3.4.16.4)
   note: natural substrates, generic
   ids: BRENDA BS1440
14. D-amino acid amide + H2O = D-amino acid + ammonia
   enzyme: serine-type D-Ala-D-Ala carboxypeptidase (EC 3.4.16.4)
   note: natural substrates, generic
   ids: BRENDA BS393969